Pathway figure: Ischemic stroke and intervention strategies based on the timeline of stroke progression: Review and prospects
Paper: Ischemic stroke and intervention strategies based on the timeline of stroke progression: Review and prospects. Anning Xu, et al. Acta Pharm Sin B. 2025 Sep;15(9). PMC12491693, F7

Caption: Ras/Raf/MEK/ERK signaling pathway
